Role and regulatory mechanism of LAPTM4B in tumors
The role and regulatory mechanism of lysosome associated protein transmembrane 4β in tumors. Yuteng Yang, et al. Front Oncol. 2025;15(NA). PMC11995161, F2

Role and regulatory mechanism of LAPTM4B in tumors. (A) Overexpression of LAPTM4B leads to overexpression of MMP-2, MMP-9, CDK12, and HIF-1α, and the PPRP motif of LAPTM4B can interact with these signaling proteins (containing SH3 structural domains) to promote cell invasive metastasis. (B) The AP4-LAPTM4B-c-myc axis forms a positive feedback regulatory loop. (C) Cells with high levels of LAPTM4B expression exhibit increased clearance of ceramide from late endosomes, thereby increasing cellular sensitivity to ceramide-induced apoptosis. (D) LAPTM4B interacts with the E3 ubiquitin ligase Nedd4 and inhibits the binding of Hrs to ubiquitylated EGFR, thereby affecting the endosomal sorting and lysosomal degradation of EGFR, ultimately promoting cell proliferation and chemoresistance. (E) LAPTM4B activates the PI3K/AKT signaling pathway through its PPRP motif. Active AKT phosphorylates GSK3b, which attenuates c-Myc phosphorylation, leading to c-Myc accumulation. Active AKT also phosphorylates Forkhead box O4, which in turn affects P27 gene transcription. (F) LAPTM4B interacts with and stabilizes inactive EGFR in endosomes, thereby recruiting ATG5 to dissociate Beclin 1 from the RUBICON - Beclin 1 complex, which triggers autophagy. (G) LAPTM4B regulates autophagy through the EGFR signaling pathway. (H) The role of LAPTM4B in mTORC1 activation through recruitment of leucine transporters to lysosomes. (I) LAPTM4B is a determinant of the sphingolipid profile and membrane properties of small extracellular vesicles (sEVs). LAPTM4B depends on its third transmembrane structural domain, containing the sphingolipid interacting motif (SLim), to be efficiently sorted into the luminal vesicles (ILVs) of multivacuolar endosomes (MVEs), which are released into the extracellular space as sEVs

Text mining of the figure suggests these Homo sapiens genes: EGFR, LAPTM4B, ATG5, NEDD4, TFEB, SLC39A2, CDK12, RHEB
